6-hydroxymethyl-dihydropterin diphosphate biosynthesis II (Methanocaldococcus)

Source: MetaCyc pathway diagram

Identifier: PWY-6797

Processes:
1. H2O + GTP => 7,8-dihydroneopterin 2',3'-cyclic phosphate + diphosphate + H+ + formate
   catalysed by: MptA
2. 7,8-dihydroneopterin 2',3'-cyclic phosphate + H2O => H+ + 7,8-dihydroneopterin 2'-phosphate
   catalysed by: MptB
3. 7,8-dihydroneopterin 2'-phosphate + H2O => 7,8-dihydroneopterin + phosphate
4. H2O + 7,8-dihydroneopterin 2',3'-cyclic phosphate => H+ + 7,8-dihydroneopterin 3'-phosphate
   catalysed by: MptB
5. H2O + 7,8-dihydroneopterin 3'-phosphate => phosphate + 7,8-dihydroneopterin
6. 7,8-dihydroneopterin <=> 6-(hydroxymethyl)-7,8-dihydropterin + glycolaldehyde
   catalysed by: At3g11750; dihydroneopterin aldolase; MptD; FolB
7. ATP + 6-(hydroxymethyl)-7,8-dihydropterin => (7,8-dihydropterin-6-yl)methyl diphosphate + AMP + H+
   catalysed by: dihydropterin pyrophosphokinase/dihydropteroate synthase (needs or is activated by Mg2+) (inhibited by 7,8-dihydropteroate, EDTA); MptE; FolK; CT_613
